Olfr136 (MGI:MGI:2177519)
Organism: Mus musculus
Type: Gene Ontology causal activity model

Annotated activities:
- Or2n1d acts causally upstream of or within G protein-coupled receptor signaling pathway [sequence alignment: PMID 14611657]
- Or2n1d acts causally upstream of or within sensory perception of smell [sequence alignment: PMID 14611657]
- Or2n1d has olfactory receptor activity [sequence alignment: PMID 14611657]
Other statements:
- Or2n1d (located in membrane) [sequence alignment: PMID 14611657]